Reaction: (8Z,11Z,14Z)-eicosatrienoyl-CoA + 2 Ferricytochrome b5 + 2 H2O = (11Z,14Z)-eicosadienoyl-CoA + 2 Ferrocytochrome b5 + O2
Not balanced or not checked.
Compounds:
- (8Z,11Z,14Z)-eicosatrienoyl-CoA (MNXM1104037; chebi:74264), C41H64N7O17P3S, charge -4, SMILES CCCCC/C=C\C/C=C\C/C=C\CCCCCCC(=O)SCCNC(=O)CCNC(=O)[C@H](O)C(C)(C)COP(=O)([O-])OP(=O)([O-])OC[C@H]1O[C@@H](N2C=NC3=C2N=CN=C3N)[C@H](O)[C@@H]1OP(=O)([O-])[O-]
- Ferricytochrome b5 (MNXM726598; keggC:C00996)
- H2O (WATER; mnx:WATER), H2O, charge 0, SMILES [H]O[H]
- (11Z,14Z)-eicosadienoyl-CoA (MNXM1371294; chebi:76410), C41H66N7O17P3S, charge -4, SMILES CCCCC/C=C\C/C=C\CCCCCCCCCC(=O)SCCNC(=O)CCNC(=O)[C@H](O)C(C)(C)COP(=O)([O-])OP(=O)([O-])OC[C@H]1O[C@@H](N2C=NC3=C2N=CN=C3N)[C@H](O)[C@@H]1OP(=O)([O-])[O-]
- Ferrocytochrome b5 (MNXM726616; keggC:C00999)
- O2 (MNXM735438; chebi:15379), O2, charge 0, SMILES O=O

The same reaction in each source database:
- KEGG: (11Z,14Z)-Icosadienoyl-CoA + 2 Ferrocytochrome b5 + Oxygen + 2 H+ <=> 8,11,14-Eicosatrienoyl-CoA + 2 Ferricytochrome b5 + 2 H2O

Names: (11Z,14Z)-icosadienoyl-CoA,ferrocytochrome b5:oxygen oxidoreductase (8,9 cis-dehydrogenating); acyl-CoA 6-desaturase
EC numbers: 1.14.19.3 (acyl-CoA 6-desaturase)
Source identifiers: KEGG R12171
MetaNetX MNXR163686
